Caption: A simplified model of systemic nitrate signaling in root foraging responses. Local N deprivation can trigger the production of CLE peptides and CEP peptides. CLE peptides are recognized by the nearby CLV1 receptor resulting in restriction of lateral root growth. Meanwhile, CEP peptides are translocated from roots to shoots, and perceived by a kind of leucine-rich repeat receptor kinases (LRR-RKs) named as CEP receptors (CEPR), and then leading to generation of a secondary signal polypeptides named as CEPD (CEP downstream) in shoots, that further move back to the roots and promote nitrate uptake and root growth. As the homologue of CEPD, CEPDL (CEPD like) also can translocate from shoots to roots, contributing to regulate root nitrate acquisition cooperatively. In addition, HY5 is a light stabilized transcription factor, which can induce the expression of TPS1 gene in shoots. As a systemic signal, shoot-to-root mobile HY5 protein will induce the expression of NRT2.1 gene in roots to stimulate the ability of nitrate absorption. Although there is no clue about the systemic signal, TCP20 has been demonstrated to play key roles in nitrate systemic signaling pathway by split-root assays
Paper: Improving coordination of plant growth and nitrogen metabolism for sustainable agriculture. Xiang Han, et al. aBIOTECH. 2020 Oct;1(4):255-275. PMC9590520, F3
Pathway figure: Improving coordination of plant growth and nitrogen metabolism for sustainable agriculture
